Escherichia coli serotype O:107 O antigen biosynthesis

Organisms with evidence: Bacillus subtilis subsp. subtilis str. 168, Escherichia coli str. K-12 substr. MG1655, Staphylococcus aureus, Bacillus spizizenii str. W23, Escherichia coli, Escherichia coli O157:H7, Escherichia coli O104
Source: MetaCyc
The source copy stores no step order; order and directions below are inferred from shared metabolites.

Identifier: PWY-8219
Pathway class: O-Antigen Biosynthesis
Expected taxonomic range: Gammaproteobacteria

Steps:
1. UDP-N-acetyl-α-D-glucosamine + di-trans,octa-cis-undecaprenyl phosphate => N-acetyl-α-D-glucosaminyldiphospho-ditrans,octacis-undecaprenol + UMP (EC 2.7.8.33; GLCNACPTRANS-RXN)
   enzyme: UDP-N-acetylglucosamine—undecaprenyl-phosphate N-acetylglucosaminephosphotransferase [Bacillus subtilis], encoded by tagO (BSU35530); inhibited by a tunicamycin; located in plasma membrane (sensu Gram-positive Bacteria)
   enzyme: UDP-N-acetylglucosamine—undecaprenyl-phosphate N-acetylglucosaminephosphotransferase [Escherichia coli], encoded by rfe (b3784); cofactors: Mg2+; activated by CHAPS; inhibited by a tunicamycin; located in inner membrane (sensu Gram-negative Bacteria), cell wall (sensu Gram-negative Bacteria)
   enzyme: UDP-N-acetylglucosamine—undecaprenyl-phosphate N-acetylglucosaminephosphotransferase [Staphylococcus aureus], encoded by tarO (X5EH87); inhibited by a tunicamycin
   enzyme: undecaprenyl-phosphate N-acetylglucosaminyl 1-phosphate transferase [Bacillus subtilis], encoded by tarO (Q3V4K4); inhibited by a tunicamycin
   enzyme: UDP-N-acetylglucosamine—undecaprenyl-phosphate N-acetylglucosaminephosphotransferase, gene not recorded
   enzyme: UDP-N-acetylglucosamine-undecaprenyl-phosphate N-acetylglucosaminephosphotransferase [Escherichia coli], encoded by wecA
2. N-acetyl-α-D-glucosaminyldiphospho-ditrans,octacis-undecaprenol => N-acetyl-α-D-galactosaminyldiphospho-ditrans,octacis-undecaprenol (EC 5.1.3.26; RXN-14572)
   enzyme: N-acetyl-α-D-glucosaminyl-diphospho-ditrans,octacis-undecaprenol 4-epimerase [Escherichia coli], encoded by gnu (Q4KXC7), gnu (Z3206)
3. UDP-α-D-galactose + N-acetyl-α-D-galactosaminyldiphospho-ditrans,octacis-undecaprenol => β-D-galactosyl-(1→3)-N-acetyl-α-D-galactosaminyl-diphospho-ditrans,octacis-undecaprenol + UDP + H+ (EC 2.4.1.M15; RXN-15659)
   enzyme: undecaprenyldiphospho-N-acetylgalactosamine 3-β-galactosyltransferase [Escherichia coli O104], encoded by wbwC (Q93NP5); cofactors: Mn2+
4. UDP-N-acetyl-α-D-glucosamine + β-D-galactosyl-(1→3)-N-acetyl-α-D-galactosaminyl-diphospho-ditrans,octacis-undecaprenol => UDP + alpha-D-GlcNAc-(1->4)-beta-D-Gal-(1->3)-GalNAc-PP-Und + H+ (EC 2.4.1.-; RXN-22125)
   enzyme: UDP-GlcNAc:beta-D-Gal-(1,3)-alpha-D-GalNAc-PP-Und alpha-(1,4)-GlcNAc-transferase, gene not recorded
5. dTDP-β-L-rhamnose + alpha-D-GlcNAc-(1->4)-beta-D-Gal-(1->3)-GalNAc-PP-Und => alpha-L-Rha-(1->4)-alpha-D-GlcNAc-(1->4)-beta-D-Gal-(1->3)-GalNAc-PP-Und + dTDP + H+ (EC 2.4.1.-; RXN-22126)
   enzyme: dTDP-L-rhamnose:alpha-D-GlcNAc-(1,4)-beta-D-Gal-(1,3)-GalNAc-PP-Und alpha-(1,4)-rhamnosyltransferase, gene not recorded
6. UDP-N-acetyl-α-D-galactosamine + alpha-L-Rha-(1->4)-alpha-D-GlcNAc-(1->4)-beta-D-Gal-(1->3)-GalNAc-PP-Und => UDP + beta-D-GalNAc-(1->3)-alpha-L-Rha-(1->4)-alpha-D-GlcNAc-(1->4)-beta-D-Gal-(1->3)-GalNAc-PP-Und + H+ (EC 2.4.1.-; RXN-22127)
   enzyme: UDP-GalNAc:alpha-L-Rha-(1,4)-alpha-D-GlcNAc-(1,4)-beta-D-Gal-(1,3)-GalNAc-PP-Und beta-(1,3)-GalNAc-transferase, gene not recorded
7. beta-D-GalNAc-(1->3)-alpha-L-Rha-(1->4)-alpha-D-GlcNAc-(1->4)-beta-D-Gal-(1->3)-GalNAc-PP-Und + H+ [out] => beta-D-GalNAc-(1->3)-alpha-L-Rha-(1->4)-alpha-D-GlcNAc-(1->4)-beta-D-Gal-(1->3)-GalNAc-PP-Und [out] + H+ (RXN-22128)
   enzyme: Escherichia coli O:107 antigen repeat unit flippase, gene not recorded
8. 2 beta-D-GalNAc-(1->3)-alpha-L-Rha-(1->4)-alpha-D-GlcNAc-(1->4)-beta-D-Gal-(1->3)-GalNAc-PP-Und => Escherichia coli serotype O:107 O antigen + di-trans,octa-cis-undecaprenyl diphosphate + H+ (EC 2.4.99.-; RXN-22129)
   enzyme: Escherichia coli O:107 antigen polymerase, gene not recorded
   follows step 6

Genes (6): tagO, rfe, tarO, wecA, gnu, wbwC
